Type: synthetic organic

Targets:
- D2 receptor [Drd2] (antagonist; pKi 7.0; rat; PMID 1975644)
- D2 receptor [DRD2] (antagonist; pKi 8.2; human; PMID 8301582)
- D3 receptor [Drd3] (antagonist; pKi 6.4; rat; PMID 1975644)
- D3 receptor [DRD3] (antagonist; pKi 8.1; human; PMID 8099194)
- D4 receptor [DRD4] (antagonist; pKi 5.7; human; PMID 8967990)

Ligand: (+)-sulpiride